Protein: SSK2
Species: Saccharomyces cerevisiae S288C
Database: Gene Ontology annotations (SGD)
Regulator gene: S000005314, mitogen-activated protein kinase kinase kinase SSK2

Targets (2):
- PBS2 (S000003664), mitogen-activated protein kinase kinase PBS2: target of MAP kinase kinase kinase activity, direct assay, PMID 9482735
- SSK2 (S000005314), mitogen-activated protein kinase kinase kinase SSK2: target of MAP kinase kinase kinase activity, direct assay, during or as part of cellular hyperosmotic response, PMID 9482735
